PPP1R11 (Homo sapiens): relations recorded in Comparative Toxicogenomics Database

PPP1R11 is affected by 2-palmitoylglycerol [PMID 37199045]; 5-aza-2'-deoxycytidine [PMID 23300844]; N(alpha)-methyl-L-tryptophan [PMID 31054353]; Resveratrol [PMID 23557933]; aristolochic acid A [PMID 33212167]; benzo[a]pyrene [PMID 27901495]; benzo[a]pyrene diol epoxide I [PMID 20018196]; bisphenol A [PMID 21786754, 25181051, 30903817]; caffeine [PMID 35688186]; cisplatin [PMID 23300844]; cyclosporin A [PMID 27989131]; doxorubicin [PMID 29803840]; ivermectin [PMID 32959892]; lead(0) [PMID 19921347, 31636367]; methylarsonous acid [PMID 23487506].